3,15-diacetoxyscirpenol (cpd33905) in ModelSEED biochemistry

formula C19H26O7, charge 0, mass 366.41; SMILES CC(=O)OC[C@]12CCC(C)=C[C@H]1O[C@@H]1[C@H](OC(C)=O)[C@@H](O)[C@]2(C)C12CO2; InChIKey ZPPOOYJPNZHNBT-OJDFBNRNSA-N

Synonyms: anguidin; anguidine; diacetoxyscirpenol

MetaCyc CPD-18412

Formed in:
- O2 + Reduced flavin + calonectrin <=> H2O + H+ + Flavin + 3,15-diacetoxyscirpenol (rxn46301)
Consumed in:
- Acetyl-CoA + 3,15-diacetoxyscirpenol <=> CoA + 3,4,15-triacetoxyscirpenol (rxn48471)